ahpC to ahpF operon
Bacillus subtilis 168, SubtiWiki

Genes in order:
1. ahpC (BSU_40090): alkyl hydroperoxide reductase (small subunit)
2. ahpF (BSU_40100): alkyl hydroperoxide reductase (large subunit) / NADH dehydrogenase

Repressed by: perR
Sigma factor: sigA
